Reaction: PMF [side 1] + D-xylose [side 1] = PMF [side 2] + D-xylose [side 2]
Mass and charge balanced. Transport between compartments.
Compounds:
- PMF (MNXM01; mnx:PMF), H, charge 1, SMILES [H+]
- D-xylose (MNXM169454; chebi:53455), C5H10O5, charge 0, SMILES OC1OC[C@@H](O)[C@H](O)[C@H]1O

The same reaction in each source database:
- BiGG: H+ [cytosol] + D-Xylose [cytosol] = H+ [extracellular] + D-Xylose [extracellular]
- BiGG: H+ [cytosol] + D-Xylose [cytosol] = H+ [periplasm] + D-Xylose [periplasm]
- Rhea: D-xylose(in) + H(+)(in) = D-xylose(out) + H(+)(out)
- ModelSEED: H+ [outside] + Xylose [outside] = H+ [inside] + Xylose [inside]

Names: D-xylose transport in via proton symport; D-xylose transport in via proton symport (periplasm); D-xylose proton-symporter; XYLt2; xyloside transporter; XYLt2pp

Source identifiers: BiGG XYLt2, BiGG XYLt2pp, Rhea 28959, ModelSEED rxn05671, ModelSEED rxn09384
MetaNetX MNXR105271
